MNXR154453: 1-9-Hexadecenoyl-sn-glycerol-3-phosphate O-acyltransferase (16:0) (ACP Substrate)

Reaction: 1-9-Hexadecenoyl-2-Hexadecanoyl-sn-glycerol-3-phosphate + acyl carrier protein = palmitoyl-[acyl-carrier protein] + 1-hexadec-9-enoyl-sn-glycerol 3-phosphate
Not balanced or not checked.

The same reaction in each source database:
- BiGG AGPATACP_HDE_PALM (1-9-Hexadecenoyl-sn-glycerol-3-phosphate O-acyltransferase (16:0) (ACP Substrate)): Acyl carrier protein + 1-9-Hexadecenoyl-2-Hexadecanoyl-sn-glycerol-3-phosphate = 1-hexadec-9-enoyl-sn-glycerol 3-phosphate + Palmitoyl-ACP (n-C16:0ACP)
- BiGG AGPATACP_HDE_PALM_h (1-9-Hexadecenoyl-sn-glycerol-3-phosphate O-acyltransferase (16:0) (ACP Substrate)): Acyl carrier protein + 1-9-Hexadecenoyl-2-Hexadecanoyl-sn-glycerol-3-phosphate = Palmitoyl-ACP (n-C16:0ACP) + 1-hexadec-9-enoyl-sn-glycerol 3-phosphate
